Relations of Homo sapiens IL27 in Comparative Toxicogenomics Database, through Pathway Commons
This database curates links between chemicals and genes. Its gene-to-gene pairs are inferred by rule, often only because both genes are linked to the same chemical, so the cited papers may not show a direct effect.

IL27 changes the state of IL17A [PMID 18453621].
IL27 controls expression of IL17A [PMID 18453621]; RORC [PMID 18453621].
IL27 has its expression controlled by IFNG [PMID 30421605]; TLR4 [PMID 30421605].
IL27 is affected by BAY11-7085 [PMID 30421605]; S-(1,2-dichlorovinyl)-L-cysteine [PMID 35811015]; SB 203580 [PMID 30421605]; benzo[a]pyrene [PMID 27901495, 32234424]; disodium selenite [PMID 18175754]; lipopolysaccharide [PMID 19426678, 21742974, 26582142, 30421605, 35811015]; nickel dichloride [PMID 30421605]; nickel sulfate [PMID 30421605]; perfluorohexanesulfonic acid [PMID 25812627]; perfluorononanoic acid [PMID 25812627]; perfluorooctane-1-sulfonic acid [PMID 25812627]; perfluorooctanoic acid [PMID 25812627]; silicon dioxide [PMID 34973136]; simvastatin [PMID 18453621]; titanium dioxide [PMID 19695317, 20005940]; valproic acid [PMID 29154799].